Organism: Dickeya dadantii (strain 3937) (Erwinia chrysanthemi (strain 3937))

Sub-pathway: phosphatidylethanolamine from CDP-diacylglycerol
Step 2 of 2: Phosphatidylserine decarboxylase proenzyme, gene psd (Dda3937_02150), UniProt Q9EV04, EC 4.1.1.65
  a 1,2-diacyl-sn-glycero-3-phospho-L-serine + H(+) = a 1,2-diacyl-sn-glycero-3-phosphoethanolamine + CO2 [RHEA:20828]
  Cofactors: pyruvate
  Location: Cell membrane; Peripheral membrane protein
  Evidence for the pathway: by sequence model

Pathway: phosphatidylethanolamine biosynthesis (phospholipid metabolism) in Dickeya dadantii (strain 3937) (Erwinia chrysanthemi (strain 3937)).
